Type: protein
Organism: Homo sapiens

Targets:
[this protein] up-regulates the quantity of STAM by binding. PMID 16520378
[this protein] down-regulates the quantity of EGFR by destabilization. PMID 16520378
[this protein] down-regulates the quantity of MET by destabilization. PMID 16520378
[this protein] stabilizes BACE1 by deubiquitination at Lys501. PMID 27302062
[this protein] up-regulates the quantity of BACE1 by deubiquitination. PMID 27302062
[this protein] stabilizes EGFR by deubiquitination. PMID 16120644, PMID 20736164
[this protein] stabilizes RNF41 by deubiquitination. PMID 23750007

Regulator: USP8
Identifier: P40818
Protein name: Ubiquitin carboxyl-terminal hydrolase 8